Riboflavin biosynthesis in Pyricularia oryzae (strain 70-15 / ATCC MYA-4617 / FGSC 8958) (Rice blast fungus) (Magnaporthe oryzae)

Class: Cofactor biosynthesis

Sub-pathway: 2-hydroxy-3-oxobutyl phosphate from D-ribulose 5-phosphate
Step 1 of 1: 3,4-dihydroxy-2-butanone 4-phosphate synthase, gene RIB3, UniProt Q8TG90, EC 4.1.99.12
  D-ribulose 5-phosphate => (2S)-2-hydroxy-3-oxobutyl phosphate + formate + H(+) [RHEA:18457] PMID:11053863
  Cofactors: Mg(2+), Mn(2+)
  Function: Catalyzes the conversion of D-ribulose 5-phosphate to formate and 3,4-dihydroxy-2-butanone 4-phosphate.
  Evidence for the pathway: curator inference (PMID:11053863)

Sub-pathway: riboflavin from 2-hydroxy-3-oxobutyl phosphate and 5-amino-6-(D-ribitylamino)uracil
Step 1 of 2: 6,7-dimethyl-8-ribityllumazine synthase, gene MGG_04626, UniProt Q9UVT8, EC 2.5.1.78
  (2S)-2-hydroxy-3-oxobutyl phosphate + 5-amino-6-(D-ribitylamino)uracil = 6,7-dimethyl-8-(1-D-ribityl)lumazine + phosphate + 2 H2O + H(+) [RHEA:26152]
  Function: Catalyzes the formation of 6,7-dimethyl-8-ribityllumazine by condensation of 5-amino-6-(D-ribitylamino)uracil with 3,4-dihydroxy-2-butanone 4-phosphate. This is the penultimate step in the biosynthesis of riboflavin.
